Hsd3b5 (MGI:MGI:104645)
Organism: Mus musculus
Type: Gene Ontology causal activity model

Other statements:
- Hsd3b5 (located in mitochondrial inner membrane) [high throughput direct assay: PMID 12865426]
- Hsd3b5 (located in mitochondrion) [high throughput direct assay: PMID 18614015]